isopyridoxal:NAD+ oxidoreductase (5-pyridoxolactone-forming)
KEGG reaction R05084

## Equation
Isopyridoxal + NAD+ <=> 5-Pyridoxolactone + NADH + H+

## Compounds
- NAD+ (C00003, C21H28N7O14P2)
- NADH (C00004, C21H29N7O14P2)
- H+ (C00080, H)
- Isopyridoxal (C06051, C8H9NO3)
- 5-Pyridoxolactone (C06052, C8H7NO3)

## Substrate-product pairs
- Isopyridoxal / 5-Pyridoxolactone (RC00585)

## Pathways
- Vitamin B6 metabolism (map00750)

## Enzymes
- isopyridoxal dehydrogenase (5-pyridoxolactone-forming) (EC 1.1.1.416)
